Pathway: N(7)-methylguanine-tRNA biosynthesis
Organism: Escherichia coli (strain ATCC 8739 / DSM 1576 / NBRC 3972 / NCIMB 8545 / WDCM 00012 / Crooks)

Class: tRNA modification

Member: tRNA (guanine-N(7)-)-methyltransferase, gene trmB (EcolC_0754), UniProt B1IT47, EC 2.1.1.33
  guanosine(46) in tRNA + S-adenosyl-L-methionine = N(7)-methylguanosine(46) in tRNA + S-adenosyl-L-homocysteine [RHEA:42708]
  Function: Catalyzes the formation of N(7)-methylguanine at position 46 (m7G46) in tRNA.
  Evidence for the pathway: by sequence model
